Curated chemical-gene interactions, Comparative Toxicogenomics Database
Organism: Bos taurus

The compound binds to protein:
- ALB (PMID 7229910)

Compound: 2,4-Dichlorophenoxyacetic Acid (MeSH D015084)
